Hexose metabolism in Oryza sativa subsp. japonica (Rice)

Class: Carbohydrate metabolism

Member: Hexokinase-1, gene HXK1 (Os07g0446800), UniProt Q8LH82, EC 2.7.1.1
  a D-hexose + ATP => a D-hexose 6-phosphate + ADP + H(+) [RHEA:22740] PMID:16552590
  D-fructose + ATP => D-fructose 6-phosphate + ADP + H(+) [RHEA:16125] PMID:16552590
  D-glucose + ATP => D-glucose 6-phosphate + ADP + H(+) [RHEA:17825] PMID:16552590
  Function: Fructose and glucose phosphorylating enzyme (PubMed:16552590). Acts as a positive regulator of leaf senescence by mediating glucose accumulation and inducing an increase in reactive oxygen species (ROS) (PubMed:34879830).
  Evidence for the pathway: curator inference (PMID:16552590)
Member: Hexokinase-10, gene HXK10 (Os05g0375100), UniProt Q2KNB5, EC 2.7.1.1
  a D-hexose + ATP => a D-hexose 6-phosphate + ADP + H(+) [RHEA:22740] PMID:16552590
  D-fructose + ATP => D-fructose 6-phosphate + ADP + H(+) [RHEA:16125] PMID:16552590
  D-glucose + ATP => D-glucose 6-phosphate + ADP + H(+) [RHEA:17825] PMID:16552590
  Location: Plastid, chloroplast outer membrane; Single-pass membrane protein
  Evidence for the pathway: curator inference (PMID:16552590)
Member: Hexokinase-2, gene HXK2 (Os05g0532600), UniProt Q2KNB9, EC 2.7.1.1
  a D-hexose + ATP => a D-hexose 6-phosphate + ADP + H(+) [RHEA:22740] PMID:16552590
  D-fructose + ATP => D-fructose 6-phosphate + ADP + H(+) [RHEA:16125] PMID:16552590
  D-glucose + ATP => D-glucose 6-phosphate + ADP + H(+) [RHEA:17825] PMID:16552590
  Evidence for the pathway: curator inference (PMID:16552590)
Member: Hexokinase-3, gene HXK3 (Os01g0940100), UniProt Q2KNB4, EC 2.7.1.1
  a D-hexose + ATP => a D-hexose 6-phosphate + ADP + H(+) [RHEA:22740] PMID:16552590
  D-fructose + ATP => D-fructose 6-phosphate + ADP + H(+) [RHEA:16125] PMID:16552590
  D-glucose + ATP => D-glucose 6-phosphate + ADP + H(+) [RHEA:17825] PMID:16552590
  Location: Mitochondrion outer membrane; Single-pass membrane protein
  Function: Fructose and glucose phosphorylating enzyme (PubMed:16552590). Involved in the regulation of cell expansion in spikelet hulls, grain size, and gibberellin biosynthesis and homeostasis (PubMed:35941236).
  Evidence for the pathway: curator inference (PMID:16552590)
Member: Hexokinase-4, chloroplastic, gene HXK4 (Os07g0197100), UniProt Q6Z398, EC 2.7.1.1
  a D-hexose + ATP => a D-hexose 6-phosphate + ADP + H(+) [RHEA:22740] PMID:16552590
  D-fructose + ATP => D-fructose 6-phosphate + ADP + H(+) [RHEA:16125] PMID:16552590
  D-glucose + ATP => D-glucose 6-phosphate + ADP + H(+) [RHEA:17825] PMID:16552590
  Location: Plastid, chloroplast stroma
  Evidence for the pathway: curator inference (PMID:16552590)
Member: Hexokinase-5, gene HXK5 (Os05g0522500), UniProt Q5W676, EC 2.7.1.1
  a D-hexose + ATP => a D-hexose 6-phosphate + ADP + H(+) [RHEA:22740] PMID:16552590
  D-fructose + ATP => D-fructose 6-phosphate + ADP + H(+) [RHEA:16125] PMID:16552590
  D-glucose + ATP => D-glucose 6-phosphate + ADP + H(+) [RHEA:17825] PMID:16552590
  Location: Plastid, chloroplast outer membrane; Single-pass membrane protein
  Function: Fructose and glucose phosphorylating enzyme (PubMed:16552590). Functions as a glucose sensor for plant growth and photosynthesis (PubMed:19010999). Is essential for pollen development, germination, and tube growth (PubMed:31671177). Its activity is necessary for the starch utilization pathway during pollen germination and tube growth, as well as for starch biosynthesis during pollen maturation (PubMed:31671177).
  Evidence for the pathway: curator inference (PMID:16552590)
Member: Hexokinase-6, gene HXK6 (Os01g0742500), UniProt Q8LQ68, EC 2.7.1.1
  a D-hexose + ATP => a D-hexose 6-phosphate + ADP + H(+) [RHEA:22740] PMID:16552590
  D-fructose + ATP => D-fructose 6-phosphate + ADP + H(+) [RHEA:16125] PMID:16552590
  D-glucose + ATP => D-glucose 6-phosphate + ADP + H(+) [RHEA:17825] PMID:16552590
  Location: Plastid, chloroplast outer membrane; Single-pass membrane protein
  Evidence for the pathway: curator inference (PMID:16552590)
Member: Hexokinase-7, gene HXK7 (Os05g0187100), UniProt Q1WM16, EC 2.7.1.1
  a D-hexose + ATP => a D-hexose 6-phosphate + ADP + H(+) [RHEA:22740] PMID:16552590
  D-fructose + ATP => D-fructose 6-phosphate + ADP + H(+) [RHEA:16125] PMID:16552590
  D-glucose + ATP => D-glucose 6-phosphate + ADP + H(+) [RHEA:17825] PMID:16552590
  Location: Cytoplasm
  Function: Fructose and glucose phosphorylating enzyme (PubMed:16552590). Functions in sugar signaling via a glycolysis-dependent manner under aerobic conditions, but its signaling role is suppressed when oxygen is deficient (PubMed:25951042).
  Evidence for the pathway: curator inference (PMID:16552590)
Member: Hexokinase-8, gene HXK8 (Os01g0190400), UniProt Q1WM15, EC 2.7.1.1
  a D-hexose + ATP => a D-hexose 6-phosphate + ADP + H(+) [RHEA:22740] PMID:16552590
  D-fructose + ATP => D-fructose 6-phosphate + ADP + H(+) [RHEA:16125] PMID:16552590
  D-glucose + ATP => D-glucose 6-phosphate + ADP + H(+) [RHEA:17825] PMID:16552590
  Function: Fructose and glucose phosphorylating enzyme.
  Evidence for the pathway: curator inference (PMID:16552590)
Member: Hexokinase-9, gene HXK9 (Os01g0722700), UniProt Q2KNB7, EC 2.7.1.1
  a D-hexose + ATP => a D-hexose 6-phosphate + ADP + H(+) [RHEA:22740] PMID:16552590
  D-fructose + ATP => D-fructose 6-phosphate + ADP + H(+) [RHEA:16125] PMID:16552590
  D-glucose + ATP => D-glucose 6-phosphate + ADP + H(+) [RHEA:17825] PMID:16552590
  Location: Plastid, chloroplast outer membrane; Single-pass membrane protein
  Function: Fructose and glucose phosphorylating enzyme.
  Evidence for the pathway: curator inference (PMID:16552590)
